Na+-translocating NADH:uniquinone oxidoreductase subunit Nqr4 (nqrD, PA2996)

Organism: Pseudomonas aeruginosa PAO1
Location: Cytoplasmic Membrane
General function: generation of precursor metabolites and energy, oxidation-reduction process
Specific function: oxidoreductase activity, acting on NAD(P)H, quinone or similar compound as acceptor

Gene Ontology
Component: membrane
Function: oxidoreductase activity, acting on NAD(P)H, quinone or similar compound as acceptor
Process: generation of precursor metabolites and energy; oxidation-reduction process